Organism: Homo sapiens
Source: iPTMnet

Substrates (phosphorylation sites) (1):
- HLA-A (major histocompatibility complex, class I, A): S336 (HPRD); S337 (HPRD); S343 (HPRD); PMID 6333425

Enzyme: PRKAR1A (protein kinase cAMP-dependent type I regulatory subunit alpha)
